MNXR180536: dADP Kinase

Reaction: dATP + ADP = ATP + Dexoxy-ADP
Not balanced or not checked.
Compounds:
- dATP (MNXM286; chebi:61404), C10H12N5O12P3, charge -4, SMILES NC1=NC=NC2=C1N=CN2[C@H]1C[C@H](O)[C@@H](COP(=O)([O-])OP(=O)([O-])OP(=O)([O-])[O-])O1
- ADP (MNXM40333; chebi:456216), C10H12N5O10P2, charge -3, SMILES NC1=NC=NC2=C1N=CN2[C@@H]1O[C@H](COP(=O)([O-])OP(=O)([O-])[O-])[C@@H](O)[C@H]1O
- ATP (MNXM3; chebi:30616), C10H12N5O13P3, charge -4, SMILES NC1=NC=NC2=C1N=CN2[C@@H]1O[C@H](COP(=O)([O-])OP(=O)([O-])OP(=O)([O-])[O-])[C@@H](O)[C@H]1O
- Dexoxy-ADP (MNXM507715; seedM:cpd29978)
EC numbers: 2.7.4.6 (nucleoside-diphosphate kinase)

The same reaction in each source database:
- ModelSEED rxn34061 (dADP Kinase; JM_Cre_511): ATP + Dexoxy-ADP = ADP + dATP
